Published model iRS1597: Alanine, aspartate and glutamate metabolism
Organism: Arabidopsis thaliana
11 reactions and 19 genes.
The model file names no subsystems; reactions are grouped by the subsystem or pathway that their identifiers have in BiGG, VMH, KEGG or MetaCyc, so a group may be only a fragment of its pathway.

1. L-Alanine:2-oxoglutarate aminotransferase
   Pyruvate + L-Glutamate <-> 2-Oxoglutarate + L-Alanine  (plastid)
   Genes: AOAT2 [AT1G70580]

2. L-Aspartate:2-oxoglutarate aminotransferase
   L-Glutamate + Oxaloacetate <-> 2-Oxoglutarate + L-Aspartate  (plastid)
   Genes: ASP5 [AT4G31990] or ASP3 [AT5G11520]

3. L-Alanine:glyoxylate aminotransferase
   Pyruvate + Glycine <-> L-Alanine + Glyoxylate  (cytoplasm)
   Genes: AGT2 [AT4G39660]

4. 2-(Nomega-L-arginino)succinate arginine-lyase (fumarate-forming)
   L-Arginine + Fumarate <-> N-(L-Arginino)succinate  (cytoplasm)
   Genes: AT5G10920

5. L-Citrulline:L-aspartate ligase (AMP-forming)
   Diphosphate + AMP + 2 H+ + N-(L-Arginino)succinate <-> ATP + L-Aspartate + L-Citrulline  (cytoplasm)
   Genes: AT4G24830

6. L-Aspartate:2-oxoglutarate aminotransferase
   L-Glutamate + Oxaloacetate <-> 2-Oxoglutarate + L-Aspartate  (cytoplasm)
   Genes: ASP4 [AT1G62800] or ASP2 [AT5G19550]

7. L-aspartate:ammonia ligase (AMP-forming)
   ATP + NH3 + L-Aspartate + H+ -> Diphosphate + AMP + L-Asparagine  (cytoplasm)
   Genes: ASN1 [AT3G47340] or ASN3 [AT5G10240] or ASN2 [AT5G65010]

8. L-Glutamate:ammonia ligase (ADP-forming)
   ATP + NH3 + L-Glutamate <-> ADP + Orthophosphate + L-Glutamine  (mitochondrion)
   Genes: GS2 [AT5G35630]

9. L-glutamate 1-carboxy-lyase (4-aminobutanoate-forming)
   L-Glutamate + H+ -> CO2 + 4-Aminobutanoate  (cytoplasm)
   Genes: GAD3 [AT2G02000] or GAD5 [AT3G17760] or GAD [AT5G17330]

10. L-Glutamate:ammonia ligase (ADP-forming)
   ATP + NH3 + L-Glutamate <-> ADP + Orthophosphate + L-Glutamine  (cytoplasm)
   Genes: GLN1;5 [AT1G48470] or GLN1.3 [AT3G17820] or GSR 1 [AT5G37600]

11. L-glutamine:D-fructose-6-phosphate isomerase (deaminating);
   L-Glutamine + D-Fructose 6-phosphate <-> L-Glutamate + D-Glucosamine 6-phosphate  (cytoplasm)
   Genes: GFAT [AT3G24090]